fructan degradation locus of Faecalibacterium prausnitzii A2165 (PUL0637)

Experimentally studied polysaccharide utilization locus (dbCAN-PUL).
Substrate: fructan
Direction: degradation
Organism: Faecalibacterium prausnitzii A2165
Genome: NZ_CP022479.1, 1869091-1875620
Loci: CG447_RS09250-CG447_RS09270 (CG447_09240-CG447_09260)
Evidence: recombinant protein expression
PMID: 33439065
CAZyme families: GH32
Paper: Characterization of fructooligosaccharide metabolism and fructooligosaccharide-degrading enzymes in human commensal butyrate producers. 33439065, Gut Microbes. 2021 Jan-Dec;13(1):1-20. doi: 10.1080/19490976.2020.1869503.

Butyrate produced by gut microbiota has multiple beneficial effects on host health, and oligosaccharides derived from host diets and glycans originating from host mucus are major sources of its production. A significant reduction of butyrate-producing bacteria has been reported in patients with inflammatory bowel diseases and colorectal cancers. Although gut butyrate levels are important for host health, oligosaccharide metabolic properties in butyrate producers are poorly characterized. We studied the metabolic properties of fructooligosaccharides (FOSs) and other prebiotic oligosaccharides (i.e. raffinose and xylooligosaccharides; XOSs) in gut butyrate producers. 1-Kestose (kestose) and nystose, FOSs with degrees of polymerization of 3 and 4, respectively, were also included. Fourteen species of butyrate producers were divided into four groups based on their oligosaccharide metabolic properties, which are group A (two species) metabolizing all oligosaccharides tested, group F (four species) metabolizing FOSs but not raffinose and XOSs, group XR (four species) metabolizing XOSs and/or raffinose but not FOSs, and group N (four species) metabolizing none of the oligosaccharides tested. Species assigned to groups A and XR are rich glycoside hydrolase (GH) holders, whereas those in groups F and N are the opposite. In total, 17 enzymes assigned to GH32 were observed in nine of the 14 butyrate producers tested, and species that metabolized FOSs had at least one active GH32 enzyme. The GH32 enzymes were divided into four clusters by phylogenetic analysis. Heterologous gene expression analysis revealed that the GH32 enzymes in each cluster had similar FOS degradation properties within clusters, which may be linked to the conservation/substitution of amino acids to bind with substrates in GH32 enzymes. This study provides important knowledge to understand the impact of FOS supplementation on the activation of gut butyrate producers. Abbreviations: SCFA, short chain fatty acid; FOS, fructooligosaccharide; XOS, xylooligosaccharide; CAZy, Carbohydrate Active Enzymes; CBM, carbohydrate-binding module; PUL, polysaccharide utilization locus; S6PH sucrose-6-phosphate hydrolase.

Genes in order:

CG447_RS09250, 1-1056 (-): transcription factor, LacI,DBD-SUPERFAMILY + 0036955
CG447_RS09255, 1414-2361 (+): transporter, TC 3.A.1.1.10
CG447_RS09260, 2375-3280 (+): transporter, TC 3.A.1.1.10
CG447_RS09265, 3357-5030 (+): signal transduction protein, SBP_bac_1
CG447_RS09270, 5055-6530 (+): CAZyme, GH32